MNXR99371: Beta oxidation of fatty acid

Reaction: NADH + acetyl-CoA + butanoyl-CoA = C6:1 fatty acyl-coa, derived from C18:3 + CoA + NAD(+) + H2O
Not balanced or not checked.
Compounds:
- NADH (MNXM10; chebi:57945), C21H27N7O14P2, charge -2, SMILES NC(=O)C1=CN([C@@H]2O[C@H](COP(=O)([O-])OP(=O)([O-])OC[C@H]3O[C@@H](N4C=NC5=C4N=CN=C5N)[C@H](O)[C@@H]3O)[C@@H](O)[C@H]2O)C=CC1
- acetyl-CoA (MNXM1104266; chebi:57288), C23H34N7O17P3S, charge -4, SMILES CC(=O)SCCNC(=O)CCNC(=O)[C@H](O)C(C)(C)COP(=O)([O-])OP(=O)([O-])OC[C@H]1O[C@@H](N2C=NC3=C2N=CN=C3N)[C@H](O)[C@@H]1OP(=O)([O-])[O-]
- butanoyl-CoA (MNXM1104300; chebi:57371), C25H38N7O17P3S, charge -4, SMILES CCCC(=O)SCCNC(=O)CCNC(=O)[C@H](O)C(C)(C)COP(=O)([O-])OP(=O)([O-])OC[C@H]1O[C@@H](N2C=NC3=C2N=CN=C3N)[C@H](O)[C@@H]1OP(=O)([O-])[O-]
- C6:1 fatty acyl-coa, derived from C18:3 (MNXM164652; biggM:c61_3Zcoa)
- CoA (MNXM727276; chebi:57287), C21H32N7O16P3S, charge -4, SMILES CC(C)(COP(=O)([O-])OP(=O)([O-])OC[C@H]1O[C@@H](N2C=NC3=C2N=CN=C3N)[C@H](O)[C@@H]1OP(=O)([O-])[O-])[C@@H](O)C(=O)NCCC(=O)NCCS
- NAD(+) (MNXM8; chebi:57540), C21H26N7O14P2, charge -1, SMILES NC(=O)C1=CC=C[N+]([C@@H]2O[C@H](COP(=O)([O-])OP(=O)([O-])OC[C@H]3O[C@@H](N4C=NC5=C4N=CN=C5N)[C@H](O)[C@@H]3O)[C@@H](O)[C@H]2O)=C1
- H2O (WATER; mnx:WATER), H2O, charge 0, SMILES [H]O[H]

The same reaction in each source database:
- BiGG FAOXC61_3Zm (Beta oxidation of fatty acid): Acetyl-CoA + H+ + Nicotinamide adenine dinucleotide - reduced + Butanoyl-CoA = Coenzyme A + H2O H2O + Nicotinamide adenine dinucleotide + C6:1 fatty acyl-coa, derived from C18:3
